Tagatose 1,6-diphosphate aldolase (gene LACD, UniProt Q8DXC3, HMDBP13071); also called D-tagatose-1,6-bisphosphate aldolase, Tagatose-bisphosphate aldolase

Organism: Streptococcus agalactiae 2603V/R
EC: 4.1.2.40
Domains: DeoC (PF01791)

Pathways:
D-tagatose 6-phosphate degradation; Galactose metabolism (map00052); Quorum sensing (map02024)

Gene Ontology:
Biological process: D-tagatose 6-phosphate catabolic process; lactose catabolic process via tagatose-6-phosphate
Molecular function: tagatose-bisphosphate aldolase activity; tagatose-6-phosphate kinase activity

References:
PMID 12200547